Automatic matches of the figure's words to Homo sapiens gene names (unchecked): BMP2, RUNX2, NFATC1

Caption: Schematic representation of the effects of bioactive compounds on periodontal bone remodeling. Resveratrol, quercetin, naringin, curcumin, puerarin, and icariin modulate osteoclastogenesis and osteoblastogenesis through pathways such as NF-κB, RANKL, and Wnt/β-catenin. Resveratrol and naringin promote angiogenesis, while puerarin supports vascular endothelial growth factor (VEGF) expression. These compounds collectively enhance bone regeneration and periodontal healing by reducing inflammation and oxidative stress. Created with BioRender.com
Paper: New Insights in Natural Bioactive Compounds for Periodontal Disease: Advanced Molecular Mechanisms and Therapeutic Potential. Nada Tawfig Hashim, et al. Molecules. 2025 Feb;30(4). PMC11858609, F7
Pathway figure: Effects of bioactive compounds on periodontal bone remodeling
